hERG channel blockade leading to sudden cardiac death
Adverse outcome pathway 433, AOP-Wiki. Short name: From hERG blockade to death

Abstract:
Adverse Outcome Pathways aim to give a precise mechanistic description of relevant toxicological effects. In the current study, an AOP framework is used for increased mortality triggered by drug-mediated blockade of human ether-a-gogo-related gene (hERG) channel. An extensive review of the related scientific literature was conducted for this purpose in order to figure out key events (KEs). The KEs include the inhibition of rapid delayed rectifying potassium current, prolongation of action potential duration, prolongation of QT interval and Torsades de Pointes. Overall, all these steps clearly indicate that there has been a distruption in cardiac electrophysiology, leading to sudden cardiac death on individual level.
AOP development was performed in parallel with OECD guideline. The postulated AOP is expected to serve as the basis for the development of novel drugs with less risk of sudden cardiac death mainly triggered by hERG channel blockade.

Events in order:
1. Molecular initiating event: hERG channel blockade [molecular level]
2. Key event: Inhibition of rapid delayed rectifying potassium current [cellular level]
3. Key event: Prolongation of Action Potential Duration [organ level]
4. Key event: Prolongation of QT interval [organ level]
5. Key event: Torsades de Pointes [organ level]
6. Adverse outcome: Sudden cardiac death [individual level]

Causal links:
- hERG channel blockade leads to Inhibition of rapid delayed rectifying potassium current (adjacent, evidence high)
- Inhibition of rapid delayed rectifying potassium current leads to Prolongation of Action Potential Duration (adjacent, evidence high)
- Prolongation of Action Potential Duration leads to Prolongation of QT interval (adjacent, evidence high)
- Prolongation of QT interval leads to Torsades de Pointes (adjacent, evidence low)
- Torsades de Pointes leads to Sudden cardiac death (adjacent, evidence low)

Taxa (evidence): human (high)
Life stages: All life stages
Sex: Female (high)

Domain of applicability:
Homo sapiens

Known modulating factors:
Modulating Factor (MF) | Influence or Outcome | KER(s) involved
| |

Potential applications:
The AOP may be useful in the risk assessment on several types molecules including drugs, as well as other types of chemicals, biocides, or pesticides. This AOP elucidating the pathway from hERG blockade to sudden cardiac death may provide important insights into the potential toxicity of direct and/or indirect hERG inhibitors.

References:
1. Choi K-E, Balupuri A, Kang NS. The Study on the hERG Blocker Prediction Using Chemical Fingerprint Analysis. Molecules (Basel, Switzerland). 25(11). doi:10.3390/molecules25112615
2. Robert M. Lester & Joy Olbertz (2016) Early drug development: assessment of proarrhythmic risk and cardiovascular safety, Expert Review of Clinical Pharmacology, 9:12, 1611-1618, DOI: 10.1080/17512433.2016.1245142
3.Hancox JC, McPate MJ, El Harchi A, Zhang Y hong. The hERG potassium channel and hERG screening for drug-induced torsades de pointes. Pharmacology and Therapeutics. 2008;119(2):118-132. doi:10.1016/j.pharmthera.2008.05.009
4.Chen WH, Wang WY, Zhang J, Yang D, Wang YP. State-dependent blockade of human ether-a-go-go-related gene (hERG) K(+) channels by changrolin in stably transfected HEK293 cells. Acta Pharmacol Sin. 2010 Aug;31(8):915-22. doi: 10.1038/aps.2010.84. PMID: 20686516; PMCID: PMC4007811.
5.Yao X, Anderson DL, Ross SA, et al. Predicting QT prolongation in humans during early drug development using hERG inhibition and an anaesthetized guinea-pig model. Br J Pharmacol. 2008;154(7):1446-1456. doi:10.1038/bjp.2008.267
6.Aronov AM. Predictive in silico modeling for hERG channel blockers. Drug Discovery Today. 2005;10(2):149-155. doi:10.1016/S1359-6446(04)03278-7.
7.Yang, P.-C. ( 1 ) et al. (no date) ‘A Computational Pipeline to Predict Cardiotoxicity: From the Atom to the Rhythm’, Circulation Research, pp. 947–964. doi: 10.1161/CIRCRESAHA.119.316404.
8.Braga RC, Alves VM, Silva MF, Muratov E, Fourches D, Tropsha A, Andrade CH. Tuning HERG out: antitarget QSAR models for drug development. Curr Top Med Chem. 2014;14(11):1399-415. doi: 10.2174/1568026614666140506124442. PMID: 24805060; PMCID: PMC4593700.
9.Mamoshina P, Rodriguez B, Bueno-Orovio A. Toward a broader view of mechanisms of drug cardiotoxicity. Cell Reports Medicine. 2021;2(3). doi:10.1016/j.xcrm.2021.100216
10.Dennis A, Wang L, Wan X, Ficker E. hERG channel trafficking: novel targets in drug-induced long QT syndrome. Biochem Soc Trans. 2007 Nov;35(Pt 5):1060-3. doi: 10.1042/BST0351060. PMID: 17956279.
11.Calderone V, Testai L, Martinotti E, Del Tacca M, Breschi M. Drug-induced block of cardiac HERG potassium channels and development of torsade de pointes arrhythmias: the case of antipsychotics. JOURNAL OF PHARMACY AND PHARMACOLOGY. 2005;57(2):151-161. doi:10.1211/0022357055272
12.Yu Z, IJzerman AP, Heitman LH. Kv 11.1 (hERG)-induced cardiotoxicity: a molecular insight from a binding kinetics study of prototypical Kv 11.1 (hERG) inhibitors. Br J Pharmacol. 2015 Feb;172(3):940-55. doi: 10.1111/bph.12967. Epub 2014 Dec 15. PMID: 25296617; PMCID: PMC4301700.
13.Mladěnka P, Applová L, Patočka J, Costa VM, Remiao F, Pourová J, Mladěnka A, Karlíčková J, Jahodář L, Vopršalová M, Varner KJ, Štěrba M; TOX-OER and CARDIOTOX Hradec Králové Researchers and Collaborators. Comprehensive review of cardiovascular toxicity of drugs and related agents. Med Res Rev. 2018 Jul;38(4):1332-1403. doi: 10.1002/med.21476. Epub 2018 Jan 5. PMID: 29315692; PMCID: PMC6033155.
14.Jing Y, Easter A, Peters D, Kim N, Enyedy IJ. In silico prediction of hERG inhibition. Future Med Chem. 2015;7(5):571-86. doi: 10.4155/fmc.15.18. PMID: 25921399.
15.Tsujimae K, Suzuki S, Murakami S, Kurachi Y. Frequency-dependent effects of various IKr blockers on cardiac action potential duration in a human atrial model. Am J Physiol Heart Circ Physiol. 2007 Jul;293(1):H660-9. doi: 10.1152/ajpheart.01083.2006. Epub 2007 Jan 12. PMID: 17220183.
16.Aronov AM. Common pharmacophores for uncharged human ether-a-go-go-related gene (hERG) blockers. J Med Chem. 2006 Nov 16;49(23):6917-21. doi: 10.1021/jm060500o. PMID: 17154521.
17.Yu HB, Zou BY, Wang XL, Li M. Investigation of miscellaneous hERG inhibition in large diverse compound collection using automated patch-clamp assay. Acta Pharmacol Sin. 2016 Jan;37(1):111-23. doi: 10.1038/aps.2015.143. PMID: 26725739; PMCID: PMC4722980.
18.Di Veroli GY, Davies MR, Zhang H, Abi-Gerges N, Boyett MR. High-throughput screening of drug-binding dynamics to HERG improves early drug safety assessment. Am J Physiol Heart Circ Physiol. 2013 Jan 1;304(1):H104-17. doi: 10.1152/ajpheart.00511.2012. Epub 2012 Oct 26. PMID: 23103500.
19.Thomas D, Kiehn J, Katus HA, Karle CA. Defective protein trafficking in hERG-associated hereditary long QT syndrome (LQT2): molecular mechanisms and restoration of intracellular protein processing. Cardiovasc Res. 2003 Nov 1;60(2):235-41. doi: 10.1016/j.cardiores.2003.08.002. PMID: 14613852.
20.Sanguinetti MC, Tristani-Firouzi M. hERG potassium channels and cardiac arrhythmia. Nature. 2006 Mar 23;440(7083):463-9. doi: 10.1038/nature04710. PMID: 16554806.
21.Hoffmann P, Warner B. Are hERG channel inhibition and QT interval prolongation all there is in drug-induced torsadogenesis? A review of emerging trends. J Pharmacol Toxicol Methods. 2006 Mar-Apr;53(2):87-105. doi: 10.1016/j.vascn.2005.07.003. Epub 2005 Nov 11. PMID: 16289936.
22.Traebert M, Dumotier B, Meister L, Hoffmann P, Dominguez-Estevez M, Suter W. Inhibition of hERG K+ currents by antimalarial drugs in stably transfected HEK293 cells. Eur J Pharmacol. 2004 Jan 19;484(1):41-8. doi: 10.1016/j.ejphar.2003.11.003. PMID: 14729380.
23.Tse G, Chan YW, Keung W, Yan BP. Electrophysiological mechanisms of long and short QT syndromes. Int J Cardiol Heart Vasc. 2016 Nov 26;14:8-13. doi: 10.1016/j.ijcha.2016.11.006. PMID: 28382321; PMCID: PMC5368285.
24.Foo B, Williamson B, Young JC, Lukacs G, Shrier A. hERG quality control and the long QT syndrome. J Physiol. 2016 May 1;594(9):2469-81. doi: 10.1113/JP270531. Epub 2016 Feb 9. PMID: 26718903; PMCID: PMC4850197.
25.Schwartz PJ, Woosley RL. Predicting the Unpredictable: Drug-Induced QT Prolongation and Torsades de Pointes. J Am Coll Cardiol. 2016 Apr 5;67(13):1639-1650. doi: 10.1016/j.jacc.2015.12.063. PMID: 27150690.
26.Cohagan B, Brandis D. Torsade de Pointes. 2021 Aug 11. In: StatPearls [Internet]. Treasure Island (FL): StatPearls Publishing; 2021 Jan–. PMID: 29083738.
27.Konstantinos P. LETSAS . 2010 . İlaca Bağlı Qt İnterval Uzaması ve Torsade de Pointes: Risk Faktörlerinin Saptanması . Balkan Medical Journal